# (Man)2 (Cer)1
KEGG glycan G08840

[Properties]
- Mass: 324.3 (Cer)
- Composition: (Man)2 (Cer)1

[Cross-references]
- CCSD
- GlyTouCan: G59055KC
- JCGGDB: JCGG-STR024557
